Complex: SIN3-HDAC-SAP30-ARID4 complex
Species: Homo sapiens
Database: CORUM
Description: Another subunit of the complex was found in the analysis, which has not been further characterized: SAP250.
Synonyms: mSin3A corepressor complex
Functions: protein binding; nucleus; DNA topological change; protein deacetylation; negative regulation of DNA-templated transcription; chromosome organization
Cell line: K562 cells
Purification: anti bait coimmunoprecipitation
Reference: PMID 12724404

Subunits (7):
- RBBP7 (RB binding protein 7, chromatin remodeling factor): Histone-binding protein RBBP7
- HDAC2 (histone deacetylase 2): Histone deacetylase 2
- SIN3A (SIN3 transcription regulator family member A): Paired amphipathic helix protein Sin3a
- SAP30 (Sin3A associated protein 30): Histone deacetylase complex subunit SAP30
- ARID4B (AT-rich interaction domain 4B): AT-rich interactive domain-containing protein 4B
- HDAC1 (histone deacetylase 1): Histone deacetylase 1
- RBBP4 (RB binding protein 4, chromatin remodeling factor): Histone-binding protein RBBP4
